MNXR103644: RE2270

Reaction: kinetensin-(1-8) + L-leucine = kinetensin + H2O
Mass and charge balanced.

The same reaction in each source database:
- BiGG RE2270C (RE2270): L-Leucine + Kinetensin 1-8 = H2O H2O + Kinetensin; Ile-Ala-Arg-Arg-His-Pro-Tyr-Phe-Leu
- BiGG RE2270E (Carboxypeptidase A): L-Leucine + Kinetensin 1-8 = H2O H2O + Kinetensin; Ile-Ala-Arg-Arg-His-Pro-Tyr-Phe-Leu
- Rhea 63544: kinetensin + H2O = kinetensin-(1-8) + L-leucine
- VMH RE2270C: Water + kinetensin => L-leucine + kinetensin 1-8
- VMH RE2270E: Water + kinetensin => L-leucine + kinetensin 1-8
